eucalyptol
Type: natural product

Targets:
TRPM8 [Trpm8] (activator, partial agonist; pEC50 2.5; rat; PMID 11882888)
TRPM8 [Trpm8] (activator, partial agonist; pEC50 2.1; mouse; PMID 14757700)